Regulon: IscR regulon
Organism: Aggregatibacter aphrophilus NJ8700
Source: RegPrecise 3
Regulator type: Transcription factor
Regulation mode: activator (repressor)
Size: 11 genes in 3 operons
Method: comparative genomics reconstruction; positions are relative to the first gene's start codon
Biological process: Iron-sulfur cluster biogenesis
Effector: Iron-sulfur cluster redox state
Regulator family: Rrf2
Regulator locus tag: NT05HA_1200
Regulog: IscR - Pasteurellales

Regulated operons:
- nfuA. Site: ATGCCCGACAAAATCAATCAAGTTT at -43 (score 5.3). Genes: nfuA (NT05HA_1766): NfuA Fe-S protein maturation.
- iscR-iscS-iscU-iscA-hscB-hscA-fdx-yfhJ. Site: ATAGTTGACTAAACAAGTCAACAAT at -68 (score 5.2). Genes: iscR (NT05HA_1200): Iron-sulfur cluster regulator IscR; iscS (NT05HA_1201): Cysteine desulfurase (EC 2.8.1.7), IscS subfamily; iscU (NT05HA_1202): Iron-sulfur cluster assembly scaffold protein IscU; iscA (NT05HA_1203): Iron binding protein IscA for iron-sulfur cluster assembly; hscB (NT05HA_1204): Chaperone protein HscB; hscA (NT05HA_1205): Chaperone protein HscA; fdx (NT05HA_1206): ferredoxin, 2Fe-2S type, ISC system; yfhJ (NT05HA_1207): putative Fe-S cluster assembly protein.
- erpA-yacL. Site: ATTCTTGAATGCCTTAGAGGGTTAT at -67 (score 4.9). Genes: erpA (NT05HA_0581): ErpA, essential respiratory protein A / probable iron binding protein from the HesB_IscA_SufA family; yacL (NT05HA_0580): Conserved hypothetical protein.
